L-valine biosynthesis in Burkholderia ambifaria (strain MC40-6)

Class: Amino-acid biosynthesis

Sub-pathway: L-valine from pyruvate
Step 2 of 4: Ketol-acid reductoisomerase (NADP(+)), gene ilvC (BamMC406_2179), UniProt B1YTS0, EC 1.1.1.86
  (2R)-2,3-dihydroxy-3-methylbutanoate + NADP(+) = (2S)-2-acetolactate + NADPH + H(+) [RHEA:22068]
  (2R,3R)-2,3-dihydroxy-3-methylpentanoate + NADP(+) = (S)-2-ethyl-2-hydroxy-3-oxobutanoate + NADPH + H(+) [RHEA:13493]
  Cofactors: Mg(2+)
  Evidence for the pathway: by sequence model
